Curated chemical-gene interactions, Comparative Toxicogenomics Database (part 3 of 8)
Organism: Homo sapiens

- CYP2C8 gene SNP affects the susceptibility to the compound (PMID 27736846)
- CYP2C8 mRNA results in increased susceptibility to the compound (PMID 15239142)
- CYP2C8 protein affects the metabolism of the compound (PMID 15901749, 15933212)
- CYP2C8 protein results in increased hydroxylation of the compound (PMID 21964418)
- CYP2C8 protein results in increased metabolism of the compound (PMID 12401345, 12464242, 15716363)
- CYP2C8 protein results in increased oxidation of the compound (PMID 17478480)
- perfluorooctane sulfonic acid inhibits the reaction [CYP2C8 protein results in increased hydroxylation of the compound] (PMID 21964418)
- sitaxsentan inhibits the reaction [CYP2C8 protein results in increased metabolism of the compound] (PMID 23721565)
- CYP3A4 protein affects the metabolism of the compound (PMID 15901749)
- CYP3A4 protein results in increased hydroxylation of the compound (PMID 19695866)
- CYP3A4 protein results in increased oxidation of the compound (PMID 12237780)
- Ketoconazole inhibits the reaction [CYP3A4 protein results in increased oxidation of the compound] (PMID 12237780)
- Ketoconazole inhibits the reaction [the compound results in increased expression of CYP3A4 mRNA] (PMID 16819505, 17438109)
- Ketoconazole inhibits the reaction [the compound results in increased expression of CYP3A4 protein] (PMID 16819505)
- Oxygen deficiency inhibits the reaction [CYP3A4 protein results in increased hydroxylation of the compound] (PMID 19695866)
- [the compound co-treated with Metformin] results in increased expression of DAPK1 mRNA (PMID 29309887)
- DCN mRNA results in decreased susceptibility to the compound (PMID 25199881)
- DCTD protein affects the susceptibility to the compound (PMID 16217747)
- [norcantharidin co-treated with the compound] results in increased expression of DDIT3 protein (PMID 34272796)
- the compound promotes the reaction [norcantharidin results in increased expression of DDIT3 protein] (PMID 34272796)
- SIRT7 protein inhibits the reaction [[norcantharidin co-treated with the compound] results in increased expression of DDIT3 protein] (PMID 34272796)
- DDX23 protein affects the susceptibility to the compound (PMID 16217747)
- [the compound co-treated with Metformin] results in decreased expression of DFFA mRNA (PMID 29309887)
- [Tretinoin co-treated with the compound] results in increased cleavage of DFFA protein (PMID 17701358)
- DHCR24 protein affects the susceptibility to the compound (PMID 16217747)
- [Cisplatin co-treated with the compound] results in increased expression of DHCR7 mRNA (PMID 20705681)
- [Resveratrol co-treated with the compound] affects the localization of DIABLO protein (PMID 14749477)
- [Tretinoin co-treated with the compound] affects the localization of DIABLO protein (PMID 18098270)
- [Tretinoin co-treated with the compound] results in increased expression of DIABLO protein (PMID 17701358)
- [the compound co-treated with doxifluridine] affects the expression of DPYD mRNA (PMID 18630517)
- DSP protein affects the susceptibility to the compound (PMID 16217747)
- [Cisplatin co-treated with the compound] affects the expression of DST mRNA (PMID 20705681)
- [the compound co-treated with FV-429 compound co-treated with Oxygen deficiency] results in decreased expression of DVL2 protein (PMID 34648812)
- E2F1 protein results in increased susceptibility to the compound (PMID 16849574)
- E2F3 mRNA affects the susceptibility to [the compound co-treated with Fluorouracil co-treated with Doxorubicin co-treated with Cyclophosphamide] (PMID 16896004)
- [the compound co-treated with Metformin] results in decreased expression of E2F4 mRNA (PMID 29309887)
- [Cisplatin co-treated with the compound] affects the expression of ECM1 mRNA (PMID 20705681)
- EFCAB7 protein affects the susceptibility to the compound (PMID 16217747)
- [Cisplatin co-treated with the compound] results in decreased expression of EFEMP1 mRNA (PMID 20705681)
- the compound inhibits the reaction [EGF protein results in increased expression of PSA mRNA] (PMID 20807808)
- EGFL6 mRNA results in decreased susceptibility to the compound (PMID 25199881)
- the compound promotes the reaction [HER3 protein binds to EGFR protein] (PMID 20726858)
- [PD168393 co-treated with the compound] results in decreased phosphorylation of EGFR protein (PMID 16413505)
- EIF2AK3 protein affects the susceptibility to the compound (PMID 16217747)
- [norcantharidin co-treated with the compound] results in increased phosphorylation of EIF2S1 protein (PMID 34272796)
- the compound promotes the reaction [norcantharidin results in increased phosphorylation of EIF2S1 protein] (PMID 34272796)
- SIRT7 protein inhibits the reaction [[norcantharidin co-treated with the compound] results in increased phosphorylation of EIF2S1 protein] (PMID 34272796)
- EIF5A protein results in increased susceptibility to the compound (PMID 16734730)
- [the compound co-treated with Carboplatin] results in increased expression of EPCAM protein (PMID 12695858)
- EPO protein results in decreased susceptibility to the compound (PMID 17010629)
- 2-(4-morpholinyl)-8-phenyl-4H-1-benzopyran-4-one inhibits the reaction [ERBB2 results in decreased susceptibility to the compound] (PMID 21712253)
- 3,3'-diindolylmethane promotes the reaction [the compound results in decreased phosphorylation of and results in decreased activity of ERBB2 protein] (PMID 16580691)
- 3-(4-methylphenylsulfonyl)-2-propenenitrile inhibits the reaction [ERBB2 results in decreased susceptibility to the compound] (PMID 21712253)
- Curcumin analog inhibits the reaction [ERBB2 protein results in decreased susceptibility to the compound] (PMID 25866362)
- ERBB2 protein affects the susceptibility to the compound (PMID 10327070)
- ERBB2 protein results in decreased susceptibility to the compound (PMID 25866362)
- ERBB2 results in decreased susceptibility to the compound (PMID 21712253)
- the compound results in decreased phosphorylation of and results in decreased activity of ERBB2 protein (PMID 16580691)
- ERBB3 protein results in decreased susceptibility to the compound (PMID 16734730)
- ERBB4 mRNA affects the susceptibility to [the compound co-treated with Fluorouracil co-treated with Doxorubicin co-treated with Cyclophosphamide] (PMID 16896004)
- the compound promotes the reaction [norcantharidin results in increased expression of ERN1 protein] (PMID 34272796)
- Alitretinoin inhibits the reaction [the compound results in increased expression of ESR1 mRNA] (PMID 19340624)
- beta Carotene inhibits the reaction [the compound results in increased expression of ESR1 mRNA] (PMID 19340624)
- the compound inhibits the reaction [Tamoxifen binds to ESR1 protein] (PMID 15283693)
- Vitamin A inhibits the reaction [the compound results in increased expression of ESR1 mRNA] (PMID 19340624)
- Alitretinoin inhibits the reaction [the compound results in increased expression of ESR2 mRNA] (PMID 19340624)
- epigallocatechin gallate inhibits the reaction [[the compound co-treated with F2 protein] results in increased activity of F3 protein] (PMID 19944065)
- epigallocatechin gallate inhibits the reaction [[the compound co-treated with F2 protein] results in increased expression of F3 mRNA] (PMID 19944065)
- epigallocatechin gallate inhibits the reaction [[the compound co-treated with F2 protein] results in increased expression of F3 protein] (PMID 19944065)
- epigallocatechin gallate inhibits the reaction [[the compound co-treated with F2 protein] results in increased phosphorylation of MAPK8 protein] (PMID 19944065)
- epigallocatechin gallate inhibits the reaction [[the compound co-treated with F2 protein] results in increased phosphorylation of MAPK9 protein] (PMID 19944065)
- [the compound co-treated with F2 protein] affects the localization of RELA protein (PMID 19944065)
- [the compound co-treated with F2 protein] results in increased activity of F3 protein (PMID 19944065)
- [the compound co-treated with F2 protein] results in increased expression of F3 mRNA (PMID 19944065)
- [the compound co-treated with F2 protein] results in increased expression of F3 protein (PMID 19944065)
- [the compound co-treated with F2 protein] results in increased phosphorylation of MAPK8 protein (PMID 19944065)
- [the compound co-treated with F2 protein] results in increased phosphorylation of MAPK9 protein (PMID 19944065)
- pyrazolanthrone inhibits the reaction [[the compound co-treated with F2 protein] results in increased expression of F3 protein] (PMID 19944065)
- [FV-429 compound co-treated with the compound] inhibits the reaction [Oxygen deficiency results in increased expression of FABP3 protein] (PMID 34648812)
- [FV-429 compound co-treated with the compound] inhibits the reaction [Oxygen deficiency results in increased expression of FABP7 protein] (PMID 34648812)
- the compound inhibits the reaction [Oxygen deficiency results in increased expression of FABP7 protein] (PMID 34648812)
- pyrazolanthrone inhibits the reaction [the compound results in increased phosphorylation of FADD protein] (PMID 16450001)
- FAM234B mRNA affects the susceptibility to [the compound co-treated with Fluorouracil co-treated with Doxorubicin co-treated with Cyclophosphamide] (PMID 16896004)
- FAM3C protein affects the susceptibility to the compound (PMID 16217747)
- FANCL protein affects the susceptibility to the compound (PMID 16217747)
- cacalol promotes the reaction [the compound results in decreased expression of FAS mRNA] (PMID 20665104)
- [esculetin co-treated with the compound] results in increased expression of FAS protein (PMID 16051289)
- FAS protein results in increased susceptibility to the compound (PMID 18074150)
- the compound promotes the reaction [cacalol results in decreased expression of FAS mRNA] (PMID 20665104)
- [esculetin co-treated with the compound] results in increased expression of FASLG protein (PMID 16051289)
- FASLG protein results in increased susceptibility to the compound (PMID 18074150)
- TYMP inhibits the reaction [the compound results in increased expression of FASLG mRNA] (PMID 15907805)
- TYMP inhibits the reaction [the compound results in increased expression of FASLG protein] (PMID 15907805)
- [FV-429 compound co-treated with the compound] inhibits the reaction [Oxygen deficiency results in increased expression of FASN protein] (PMID 34648812)
- [the compound co-treated with FV-429 compound co-treated with Deferoxamine] promotes the reaction [Oxygen deficiency results in increased expression of FASN protein] (PMID 34648812)
- [the compound co-treated with FV-429 compound] inhibits the reaction [Oxygen deficiency results in increased expression of FASN mRNA] (PMID 34648812)
- [the compound co-treated with FV-429 compound] inhibits the reaction [Oxygen deficiency results in increased expression of FASN protein] (PMID 34648812)
- the compound inhibits the reaction [Oxygen deficiency results in increased expression of FASN protein] (PMID 34648812)
- FDFT1 protein affects the susceptibility to the compound (PMID 16217747)
- FDPS mRNA results in increased susceptibility to the compound (PMID 16322897)
- FGF2 protein results in decreased susceptibility to the compound (PMID 16741658)
- FGF5 protein affects the susceptibility to the compound (PMID 16217747)
- [Cisplatin co-treated with the compound] results in increased expression of FGF7 mRNA (PMID 20705681)
- [Cisplatin co-treated with the compound] results in increased expression of FGFBP1 mRNA (PMID 20705681)
- [Cisplatin co-treated with the compound] results in decreased expression of FGFRL1 mRNA (PMID 20705681)
- FHL1 protein results in increased susceptibility to the compound (PMID 16734730)
- [the compound co-treated with Metformin] results in increased expression of FKBP1A mRNA (PMID 29309887)
- [Cisplatin co-treated with the compound] results in decreased expression of FN1 mRNA (PMID 20705681)
- [NOTCH1 protein results in decreased susceptibility to the compound] which results in increased expression of FN1 protein (PMID 34048126)
- [Cisplatin co-treated with the compound] results in increased expression of FRAS1 mRNA (PMID 20705681)
- FSCN1 protein results in increased susceptibility to the compound (PMID 16734730)
- FTH1 mRNA results in decreased susceptibility to the compound (PMID 16322897)
- FTL mRNA results in decreased susceptibility to the compound (PMID 16322897)
- FURIN mRNA results in decreased susceptibility to the compound (PMID 16322897)
- FXYD3 mRNA results in increased susceptibility to the compound (PMID 16322897)
- GADD45A mRNA results in decreased susceptibility to the compound (PMID 16322897)
- [the compound results in increased expression of TP53 protein] which results in increased expression of GADD45A mRNA (PMID 9041188)
- GALNT7 protein affects the susceptibility to the compound (PMID 16217747)
- GAMT mRNA affects the susceptibility to [the compound co-treated with Fluorouracil co-treated with Doxorubicin co-treated with Cyclophosphamide] (PMID 16896004)
- GCHFR protein results in decreased susceptibility to the compound (PMID 16734730)
- [Tretinoin co-treated with the compound] results in increased expression of GFAP protein (PMID 18098270)
- GFPT1 protein results in decreased susceptibility to the compound (PMID 16734730)
- GFRA1 mRNA affects the susceptibility to [the compound co-treated with Fluorouracil co-treated with Doxorubicin co-treated with Cyclophosphamide] (PMID 16896004)
- [Cisplatin co-treated with the compound] results in increased expression of GNA13 mRNA (PMID 20705681)
- GPC3 mRNA results in increased susceptibility to the compound (PMID 25199881)
- GPI protein affects the susceptibility to the compound (PMID 16217747)
- GPR35 protein results in decreased susceptibility to the compound (PMID 16734730)
- benzyloxycarbonyltyrosyl-valyl-alanyl-aspartic acid fluoromethyl ketone inhibits the reaction [the compound results in increased expression of and results in increased cleavage of GSDMD protein] (PMID 31993881)
- GSDMD protein affects the susceptibility to the compound (PMID 31993881)
- the compound results in increased expression of and results in increased cleavage of GSDMD protein (PMID 31993881)
- [the compound co-treated with FV-429 compound] inhibits the reaction [Oxygen deficiency results in increased phosphorylation of GSK3B protein] (PMID 34648812)
- [the compound co-treated with FV-429 compound] promotes the reaction [Oxygen deficiency results in increased expression of GSK3B protein] (PMID 34648812)
- GSTM1 gene polymorphism affects the susceptibility to [the compound co-treated with Cisplatin] (PMID 12851839)
- GSTM5 mRNA results in decreased susceptibility to the compound (PMID 16322897)
- GSTP1 mRNA results in increased susceptibility to the compound (PMID 15239142)
- GSTP1 protein affects the susceptibility to the compound (PMID 16217747)
- GSTT1 gene polymorphism affects the susceptibility to [the compound co-treated with Cisplatin] (PMID 12851839)
- GUSB protein affects the susceptibility to the compound (PMID 16217747)
- the compound promotes the reaction [norcantharidin results in increased expression of H2AX protein modified form] (PMID 34272796)
- palbociclib inhibits the reaction [the compound results in increased expression of H2AX protein] (PMID 22302033)
- HDAC9 protein results in increased susceptibility to the compound (PMID 16734730)
- [NOTCH1 protein results in decreased susceptibility to the compound] which results in increased expression of HES1 protein (PMID 34048126)
- [FV-429 compound co-treated with the compound] inhibits the reaction [Oxygen deficiency results in increased expression of HIF1A protein] (PMID 34648812)
- [the compound co-treated with FV-429 compound co-treated with Deferoxamine] promotes the reaction [Oxygen deficiency results in increased expression of HIF1A protein] (PMID 34648812)
- [the compound co-treated with FV-429 compound] inhibits the reaction [Oxygen deficiency results in increased expression of HIF1A mRNA] (PMID 34648812)
- [the compound co-treated with FV-429 compound] inhibits the reaction [Oxygen deficiency results in increased expression of HIF1A protein] (PMID 34648812)
- HMCN1 mRNA results in increased susceptibility to the compound (PMID 25199881)
- HMGB1 protein affects the susceptibility to the compound (PMID 16217747)
- HMGN3 protein affects the susceptibility to the compound (PMID 16217747)
- [the compound co-treated with Metformin] results in decreased expression of HNRNPK mRNA (PMID 29309887)
- [the compound co-treated with Metformin] results in decreased expression of HRAS mRNA (PMID 29309887)
- HSD17B4 protein affects the susceptibility to the compound (PMID 16217747)
- Curcumin inhibits the reaction [the compound results in increased expression of ICAM1 protein] (PMID 16243823)
- IDH2 protein affects the susceptibility to the compound (PMID 16217747)
- IFI30 mRNA results in decreased susceptibility to the compound (PMID 16322897)
- [the compound co-treated with Metformin] results in increased expression of IFNA1 mRNA (PMID 29309887)
- [the compound co-treated with Metformin] results in increased expression of IFNG mRNA (PMID 29309887)
- IGFBP4 mRNA affects the susceptibility to [the compound co-treated with Fluorouracil co-treated with Doxorubicin co-treated with Cyclophosphamide] (PMID 16896004)
- [the compound co-treated with Metformin] results in decreased expression of IKBKB mRNA (PMID 29309887)
- IL13RA2 protein affects the susceptibility to the compound (PMID 16217747)
- IL17RB protein results in decreased susceptibility to the compound (PMID 16734730)
- benzyloxycarbonyltyrosyl-valyl-alanyl-aspartic acid fluoromethyl ketone inhibits the reaction [the compound results in increased expression of IL18 mRNA] (PMID 31993881)
- benzyloxycarbonyltyrosyl-valyl-alanyl-aspartic acid fluoromethyl ketone inhibits the reaction [the compound results in increased secretion of IL18 protein] (PMID 31993881)
- [Cisplatin co-treated with the compound] results in increased expression of IL18 mRNA (PMID 20705681)
- benzyloxycarbonyltyrosyl-valyl-alanyl-aspartic acid fluoromethyl ketone inhibits the reaction [the compound results in increased expression of and results in increased cleavage of IL1B protein] (PMID 31993881)
- benzyloxycarbonyltyrosyl-valyl-alanyl-aspartic acid fluoromethyl ketone inhibits the reaction [the compound results in increased expression of IL1B mRNA] (PMID 31993881)
- benzyloxycarbonyltyrosyl-valyl-alanyl-aspartic acid fluoromethyl ketone inhibits the reaction [the compound results in increased secretion of IL1B protein] (PMID 31993881)
- the compound results in increased expression of and results in increased cleavage of IL1B protein (PMID 31993881)
- INSIG1 protein affects the susceptibility to the compound (PMID 16217747)
- [the compound co-treated with Metformin] results in decreased expression of IRF3 mRNA (PMID 29309887)
- [the compound co-treated with Metformin] results in increased expression of IRF5 mRNA (PMID 29309887)
- [the compound co-treated with Metformin] results in increased expression of IRF7 mRNA (PMID 29309887)
- ISG15 protein affects the susceptibility to the compound (PMID 16217747)
- ITGA1 mRNA results in increased susceptibility to the compound (PMID 25199881)
- ITGB1BP1 protein affects the susceptibility to the compound (PMID 16217747)
- ITGB1BP3 mRNA results in decreased susceptibility to the compound (PMID 25199881)
- ITGB5 mRNA results in decreased susceptibility to the compound (PMID 16322897)
- ITM2B protein affects the susceptibility to the compound (PMID 16217747)
- KCNMA1 protein affects the susceptibility to the compound (PMID 16217747)
- KDM4B mRNA affects the susceptibility to [the compound co-treated with Fluorouracil co-treated with Doxorubicin co-treated with Cyclophosphamide] (PMID 16896004)
- [KEAP1 protein results in decreased stability of NFE2L2 protein] which results in increased susceptibility to the compound (PMID 20530669)
- KIF3A mRNA affects the susceptibility to [the compound co-treated with Fluorouracil co-treated with Doxorubicin co-treated with Cyclophosphamide] (PMID 16896004)
- [Cisplatin co-treated with the compound] results in increased expression of KIT mRNA (PMID 20705681)
- [Cisplatin co-treated with the compound] results in increased expression of KIT protein (PMID 20705681)
- [the compound co-treated with Carboplatin] results in decreased expression of KLK3 protein (PMID 16442593)
- the compound inhibits the reaction [Dihydrotestosterone results in increased expression of KLK3 mRNA] (PMID 20807808)
- [the compound co-treated with Metformin] results in decreased expression of KRAS mRNA (PMID 29309887)
- KRT13 mRNA results in decreased susceptibility to the compound (PMID 16322897)
- KRT23 mRNA results in increased susceptibility to the compound (PMID 25199881)
- KRT7 protein results in increased susceptibility to the compound (PMID 16734730)
- LAMA2 mRNA results in increased susceptibility to the compound (PMID 25199881)
- LAMP2 protein affects the susceptibility to the compound (PMID 16217747)
- LASP1NB mRNA results in increased susceptibility to the compound (PMID 28232485)
- LDHA mutant form results in increased susceptibility to the compound (PMID 21332213)
- [Oxamic Acid results in decreased activity of LDHA protein] which results in increased susceptibility to the compound (PMID 21332213)
- LDLR protein affects the susceptibility to the compound (PMID 16217747)
- LGALS4 protein results in decreased susceptibility to the compound (PMID 16734730)
- [Cisplatin co-treated with the compound] results in decreased expression of LIFR mRNA (PMID 20705681)
- [the compound co-treated with Metformin] results in increased expression of LINGO3 mRNA (PMID 29309887)
- LITAF protein affects the susceptibility to the compound (PMID 16217747)
- [Cisplatin co-treated with the compound] results in decreased expression of LOX mRNA (PMID 20705681)
- [Cisplatin co-treated with the compound] results in decreased expression of LRP5 mRNA (PMID 20705681)
- [the compound co-treated with FV-429 compound] inhibits the reaction [Oxygen deficiency results in increased expression of LRP6 protein] (PMID 34648812)
- LTBP2 protein affects the susceptibility to the compound (PMID 16217747)
- [Cisplatin co-treated with the compound] affects the expression of LUM mRNA (PMID 20705681)
- LUM mRNA results in decreased susceptibility to the compound (PMID 25199881)
- MAD2L1 protein affects the susceptibility to the compound (PMID 18691855)
- [2-(2-amino-3-methoxyphenyl)-4H-1-benzopyran-4-one results in decreased activity of MAP2K1 protein] affects the reaction [SOD2 protein results in decreased susceptibility to the compound] (PMID 18594523)
- [MAP2K1 protein affects the activity of [MAPK1 protein co-treated with MAPK3 protein]] affects the reaction [SOD2 protein results in decreased susceptibility to the compound] (PMID 18594523)
- [Tretinoin co-treated with the compound] results in decreased expression of MAP2K1 protein (PMID 18098270)
- [the compound co-treated with Metformin] results in decreased expression of MAP2K3 mRNA (PMID 29309887)
- MAP2K4 protein affects the reaction [the compound results in increased cleavage of PARP1 protein] (PMID 10075725)
- aspartyl-glutamyl-valyl-aspartal inhibits the reaction [the compound results in increased cleavage of MAP3K1 protein] (PMID 11160861)
- MAP3K1 protein affects the reaction [the compound results in increased activity of MAPK8 protein] (PMID 11160861)
- the compound promotes the reaction [MAPK8 protein binds to MAP3K1 protein modified form] (PMID 11160861)
- [the compound co-treated with Metformin] results in decreased expression of MAP3K2 mRNA (PMID 29309887)
- MAP3K5 protein affects the reaction [the compound results in increased cleavage of PARP1 protein] (PMID 10075725)
- [the compound co-treated with Metformin] results in decreased expression of MAP3K7 mRNA (PMID 29309887)
- 2-(4-morpholinyl)-8-phenyl-4H-1-benzopyran-4-one inhibits the reaction [the compound results in increased activity of MAPK1 protein] (PMID 16211241)
- 3,3'-diindolylmethane promotes the reaction [the compound results in decreased phosphorylation of and results in decreased activity of MAPK1 protein] (PMID 16580691)
- 4-((3-bromophenyl)amino)-6,7-dimethoxyquinazoline inhibits the reaction [the compound results in increased activity of MAPK1 protein] (PMID 16211241)
- [esculetin co-treated with the compound] results in decreased expression of MAPK1 protein (PMID 16051289)
- Nicotine inhibits the reaction [the compound results in increased activity of MAPK1 protein] (PMID 20106947)
- the compound results in decreased phosphorylation of and results in decreased activity of MAPK1 protein (PMID 16580691)
- the compound results in increased phosphorylation of and results in increased activity of MAPK1 protein (PMID 15907805)
- the compound results in increased phosphorylation of and results in increased expression of MAPK1 protein (PMID 16051289)
- [PD168393 co-treated with the compound] results in decreased phosphorylation of and results in decreased activity of MAPK1 protein (PMID 16413505)
- SOD2 protein affects the reaction [the compound results in increased phosphorylation of MAPK1 protein] (PMID 18594523)
- U 0126 inhibits the reaction [the compound results in increased activity of MAPK1 protein] (PMID 16211241, 20106947)
- [esculetin co-treated with the compound] results in decreased expression of MAPK14 protein (PMID 16051289)
- [the compound co-treated with Metformin] results in decreased expression of MAPK14 mRNA (PMID 29309887)
- 2-(4-morpholinyl)-8-phenyl-4H-1-benzopyran-4-one inhibits the reaction [the compound results in increased activity of MAPK3 protein] (PMID 16211241)
- 3,3'-diindolylmethane promotes the reaction [the compound results in decreased phosphorylation of and results in decreased activity of MAPK3 protein] (PMID 16580691)
- 4-((3-bromophenyl)amino)-6,7-dimethoxyquinazoline inhibits the reaction [the compound results in increased activity of MAPK3 protein] (PMID 16211241)
- [esculetin co-treated with the compound] results in decreased expression of MAPK3 protein (PMID 16051289)
- Nicotine inhibits the reaction [the compound results in increased activity of MAPK3 protein] (PMID 20106947)
- the compound results in decreased phosphorylation of and results in decreased activity of MAPK3 protein (PMID 16580691)
- the compound results in increased phosphorylation of and results in increased activity of MAPK3 protein (PMID 15907805)
- the compound results in increased phosphorylation of and results in increased expression of MAPK3 protein (PMID 16051289)
- [PD168393 co-treated with the compound] results in decreased phosphorylation of and results in decreased activity of MAPK3 protein (PMID 16413505)
- SOD2 protein affects the reaction [the compound results in increased phosphorylation of MAPK3 protein] (PMID 18594523)
- [Tretinoin co-treated with the compound] results in increased phosphorylation of MAPK3 protein (PMID 18098270)
- U 0126 inhibits the reaction [the compound results in increased activity of MAPK3 protein] (PMID 16211241, 20106947)
- aspartyl-glutamyl-valyl-aspartal inhibits the reaction [the compound results in increased activity of MAPK8 protein] (PMID 11160861)
- [esculetin co-treated with the compound] results in increased expression of MAPK8 protein (PMID 16051289)
- MAPK8 protein affects the reaction [the compound results in increased cleavage of PARP1 protein] (PMID 10075725)
- [esculetin co-treated with the compound] results in increased expression of MAPK9 protein (PMID 16051289)
- MAPKAPK5 protein affects the susceptibility to the compound (PMID 16217747)
- olesoxime inhibits the reaction [the compound results in decreased localization of MAPRE1 protein] (PMID 20417191)
- olesoxime inhibits the reaction [the compound results in decreased localization of MAPRE3 protein] (PMID 20417191)
- MAPT mRNA affects the susceptibility to [the compound co-treated with Fluorouracil co-treated with Doxorubicin co-treated with Cyclophosphamide] (PMID 16896004)
- MARVELD1 protein results in increased susceptibility to the compound (PMID 27447558)
- [Cisplatin co-treated with the compound] results in decreased expression of MATK mRNA (PMID 20705681)
- [Cisplatin co-treated with the compound] results in decreased expression of MATN2 mRNA (PMID 20705681)
- MATN2 mRNA results in decreased susceptibility to the compound (PMID 25199881)
- MDM2 protein results in decreased susceptibility to the compound (PMID 13130078)
- the compound promotes the reaction [NR1I2 protein binds to MED1 protein] (PMID 15650019)
- MED13L mRNA affects the susceptibility to [the compound co-treated with Fluorouracil co-treated with Doxorubicin co-treated with Cyclophosphamide] (PMID 16896004)
- MED4 protein affects the susceptibility to the compound (PMID 16217747)
- MELK mRNA affects the susceptibility to [the compound co-treated with Fluorouracil co-treated with Doxorubicin co-treated with Cyclophosphamide] (PMID 16896004)
- METRN mRNA affects the susceptibility to [the compound co-treated with Fluorouracil co-treated with Doxorubicin co-treated with Cyclophosphamide] (PMID 16896004)
- [Cisplatin co-treated with the compound] results in decreased expression of MFAP5 mRNA (PMID 20705681)
- MIAT affects the reaction [TAF1 protein affects the susceptibility to the compound] (PMID 37132394)

Compound: Paclitaxel (MeSH D017239)
